MNXR158983: Metabolism (Formation/Degradation) of IleAsnHis

Reaction: L-histidine (MNXM1107769) + L-asparagine (MNXM1107821) + L-isoleucine (MNXM728337) = Isoleucyl-Asparaginyl-Histidine (MNXM744755) + 2 H2O (WATER)
Mass and charge balanced.
Compounds:
- L-histidine (MNXM1107769; chebi:57595), C6H9N3O2, charge 0, SMILES [NH3+][C@@H](CC1=CNC=N1)C(=O)[O-]
- L-asparagine (MNXM1107821; chebi:58048), C4H8N2O3, charge 0, SMILES NC(=O)C[C@H]([NH3+])C(=O)[O-]
- L-isoleucine (MNXM728337; chebi:58045), C6H13NO2, charge 0, SMILES CC[C@H](C)[C@H]([NH3+])C(=O)[O-]
- Isoleucyl-Asparaginyl-Histidine (MNXM744755; biggM:ileasnhis), C16H26N6O5, charge 0, SMILES CCC(C)[C@@H](N)C(=O)N[C@@H](CC(N)=O)C(=O)N[C@H](CC1=CNC=N1)C(=O)O
- H2O (WATER; mnx:WATER), H2O, charge 0, SMILES [H]O[H]

The same reaction in each source database:
- BiGG ILEASNHISr (Metabolism (Formation/Degradation) of IleAsnHis): L-Asparagine + L-Histidine + L-Isoleucine = 2 H2O H2O + Isoleucyl-Asparaginyl-Histidine
- VMH ILEASNHISr: 2 Water + Isoleucyl-Asparaginyl-Histidine => L-asparagine + L-histidine + L-isoleucine
